Organism: Pseudomonas aeruginosa PAO1
Source: PAMDB

Proteins
Ribose-5-phosphate isomerase A (rpiA, PA0330); Transaldolase B (talB, PA2796)

Metabolites
6-Phosphogluconic acid; D-Erythrose 4-phosphate; D-Ribose 5-phosphate; Carbon dioxide; Water; NADP; NADPH; Beta-D-Glucose 6-phosphate; Beta-D-Fructose 6-phosphate; Hydrogen Ion; D-Ribulose 5-phosphate; Xylulose 5-phosphate; D-Sedoheptulose 7-phosphate; D-Glyceraldehyde 3-phosphate; 6-Phosphonoglucono-D-lactone

Pathway: Pentose Phosphate